fusarielin H biosynthetic gene cluster from Fusarium graminearum (MIBiG BGC0001600)

Organism: Fusarium graminearum (NCBI taxon 5518)
Biosynthetic class: PKS
Locus: HG970332.2, positions 10931974-10955572
Annotation: completeness unknown, quality questionable.

Compounds
- fusarielin H: C25H38O3, 386.2821 Da; SMILES C/C=C([C@H]1[C@@H](/C=C/C=C([C@@H](O)[C@H](CO)C)\C)[C@]2([H])CC=C(C)C[C@@]2([H])[C@H]3[C@]1(C)O3)\C

Genes, in cluster order
- FGRAMPH1_01T08153 (CEF75880.1; 496 aa, + strand)
- FGRAMPH1_01T08155 (CEF75881.1; 1094 aa, + strand). predicted role: biosynthetic; domain order AMP-binding - PKS_PP - TD
- FGRAMPH1_01T08157 (CEF75882.1; 359 aa, - strand). predicted role: biosynthetic, additional; domain order PKS_ER
- FGRAMPH1_01T08159 (CEF75883.1; 557 aa, + strand). predicted role: biosynthetic, additional; domains p450
- FGRAMPH1_01T08161 (CEF75884.1; 434 aa, + strand)
- FGRAMPH1_01T08163 (CEF75885.1; 248 aa, - strand)
- FGRAMPH1_01T08165 (CEF75886.1; 2642 aa, + strand). predicted role: biosynthetic; domain order PKS_KS(Iterative-KS) - PKS_AT - PKS_DH - cMT - PKS_KR - PKS_PP
- FGRAMPH1_01T08167 (CEF75887.1; 288 aa, + strand)

References: PMID 27983606